Enzyme: 4-(gamma-glutamylamino)butanal dehydrogenase
EC 1.2.1.99
Class: Oxidoreductases > Acting on the aldehyde or oxo group of donors > With NAD+ or NADP+ as acceptor
Systematic name: 4-(gamma-L-glutamylamino)butanal:NAD(P)+ oxidoreductase
Also called: puuC (gene name)

## Reaction
4-(gamma-L-glutamylamino)butanal + NAD(P)+ + H2O = 4-(gamma-L-glutamylamino)butanoate + NAD(P)H + H+

## Reactions in KEGG
gamma-Glutamyl-gamma-aminobutyraldehyde + NAD+ + H2O <=> 4-(L-gamma-Glutamylamino)butanoate + NADH + H+ (R07417)
gamma-Glutamyl-gamma-aminobutyraldehyde + NADP+ + H2O <=> 4-(L-gamma-Glutamylamino)butanoate + NADPH + H+ (R07418)

## Substrates
4-(gamma-L-glutamylamino)butanal; NAD+; NADP+; H2O

## Products
4-(gamma-L-glutamylamino)butanoate; NADH; NADPH; H+

## Pathways
Arginine and proline metabolism (map00330)
Metabolic pathways (map01100)

## Comment
The enzyme, characterized from the bacterium Escherichia coli, is involved in a putrescine catabolic pathway. It has a broad substrate range, and can also catalyse the activities of EC 1.2.1.19, aminobutyraldehyde dehydrogenase, and EC 1.2.1.24, succinate-semialdehyde dehydrogenase (NAD+).

## Orthologs
4-(gamma-glutamylamino)butanal dehydrogenase (puuC, aldH, K09472): E. coli puuC

## History
EC 1.2.1.99 created 2017

## References
Kurihara S et al. A novel putrescine utilization pathway involves gamma-glutamylated intermediates of Escherichia coli K-12. J Biol Chem 280:4602-8 (2005) PMID:15590624
Jo JE et al. Cloning, expression, and characterization of an aldehyde dehydrogenase from Escherichia coli K-12 that utilizes 3-Hydroxypropionaldehyde as a substrate. Appl Microbiol Biotechnol 81:51-60 (2008) PMID:18668238
Schneider BL and Reitzer L. Pathway and enzyme redundancy in putrescine catabolism in Escherichia coli. J Bacteriol 194:4080-8 (2012) PMID:22636776
